PRKD3: pathway-derived functional interactions
Reactome functional interaction network. Organism: Homo sapiens.

- PRKD3 acts on [catalysis] CERT1.
- PRKD3 is acted on by [catalysis] ERBB2, ERBB4, GAB1, GAB2, GAB3, PIK3CB, PLCG1, RASA1, RASAL2, SHC3, SOS1, SOS2, STAT1, STAT4, STAT5A, STAT5B, STAT6.